Pathway: Sesquiterpene biosynthesis
Organism: Trichoderma atroviride (Hypocrea atroviridis)

Class: Sesquiterpene biosynthesis

Member: Terpene cyclase 6, gene tatc6, UniProt A0A5S9I252, EC 4.2.3.-, 4.2.3.104, 4.2.3.137, 4.2.3.157, 4.2.3.182, 4.2.3.57
  (2E,6E)-farnesyl diphosphate + H2O => trichobrasilenol + diphosphate [RHEA:66644] PMID:31418991
  (2E,6E)-farnesyl diphosphate => alpha-humulene + diphosphate [RHEA:31895] PMID:31418991
  (2E,6E)-farnesyl diphosphate => (-)-(E)-beta-caryophyllene + diphosphate [RHEA:28294] PMID:31418991
  (2E,6E)-farnesyl diphosphate => (E)-2-epi-beta-caryophyllene + diphosphate [RHEA:34703] PMID:31418991
  (2E,6E)-farnesyl diphosphate + H2O => (+)-isoafricanol + diphosphate [RHEA:53616] PMID:31418991
  (2E,6E)-farnesyl diphosphate + H2O => (+)-(2S,3R,9R)-pristinol + diphosphate [RHEA:54372] PMID:31418991
  (2E,6E)-farnesyl diphosphate => african-3-ene + diphosphate [RHEA:66648] PMID:31418991
  (2E,6E)-farnesyl diphosphate => african-1-ene + diphosphate [RHEA:66652] PMID:31418991
  Cofactors: Mg(2+)
  Evidence for the pathway: experimental (PMID:31418991)
